Pathway figure: Possible model of Banp functions in stalled fork recovery, DNA damage repair, and chromosome segregation during mitosis
Paper: Banp regulates DNA damage response and chromosome segregation during the cell cycle in zebrafish retina. Swathy Babu, et al. eLife. 2022;11:e74611. PMC9363121, F7
Candidate Homo sapiens genes, from OCR of the figure and alias matching: BANP, WRNIP1, ATR, ATM, TP53, CENPT, NCAPG

Caption: (A) Our study reveals two major roles of Banp in cell-cycle regulation of retinal progenitor cells. In general, DNA replication stress, DSBs, and chromosome segregation defects induce genomic instability, which causes cancer or cell death. In S phase, Banp may suppress DNA replication stress by promoting transcription of the wrnip1, which protects stalled replication forks and promotes replication restart after replication stress. Failure of recovery from DNA replication stress induces DSBs, which activate ATM/Chk2/tp53-mediated DNA damage response. Banp may promote DNA damage repair in concert with tp53. ATR also activates tp53 through activation of Chk1 or crosstalk with ATM. Banp may suppress genotoxic stress-mediated DNA replication stress and DSBs. In M phase, Banp is required for chromosome segregation by promoting transcription of two mitotic regulators, cenpt and ncapg. Since a Banp motif is found near TSSs of the cenpt, ncapg and wrnip1 genes, it is likely that these genes are direct targets of Banp. Dotted arrows indicate proposed regulatory pathway, which will be necessary to investigate in the future. (B) banprw337 mutant phenotypes along the cell-cycle progression and neurogenesis. In banp mutants, stalled DNA replication and subsequent DSBs are accumulated, leading to increase in γ-H2AX+ cells. These DNA damaged cells undergo apoptosis. In M phase, mitosis is markedly prolonged due to chromosome segregation defects; however, almost all mitoses are eventually completed, so it is less likely that M phase defects directly link to apoptosis. It is possible that a fraction of γ-H2AX+ cells survive and enter M phase, so DNA damage is inherited by daughter cells, which reenter the cell-cycle or differentiate into postmitotic neurons. Neuron with a high level of γ-H2AX+ signals may undergo apoptosis. Thus, S phase defects and M phase defects influence each other through cell-cycle progression in banp mutants. Red lines indicate path of γ-H2AX+ cells.
